MNXR171347: reaction in the MetaNetX namespace

Reaction: H(+) + D-xylotetraonate = D-xylotetraono-1,5-lactone + H2O
Mass and charge balanced.
Compounds:
- H(+) (MNXM1; mnx:PROTON), H, charge 1, SMILES [H+]
- D-xylotetraonate (MNXM747005; chebi:143168), C20H33O18, charge -1, SMILES O=C([O-])[C@H](O)[C@@H](O)[C@@H](CO)O[C@@H]1OC[C@@H](O[C@@H]2OC[C@@H](O[C@@H]3OC[C@@H](O)[C@H](O)[C@H]3O)[C@H](O)[C@H]2O)[C@H](O)[C@H]1O
- D-xylotetraono-1,5-lactone (MNXM747002; chebi:143165), C20H32O17, charge 0, SMILES O=C1OC[C@@H](O[C@@H]2OC[C@@H](O[C@@H]3OC[C@@H](O[C@@H]4OC[C@@H](O)[C@H](O)[C@H]4O)[C@H](O)[C@H]3O)[C@H](O)[C@H]2O)[C@H](O)[C@H]1O
- H2O (WATER; mnx:WATER), H2O, charge 0, SMILES [H]O[H]

The same reaction in each source database:
- Rhea 59652: D-xylotetraono-1,5-lactone + H2O = D-xylotetraonate + H(+)
